Text mining of the figure suggests these Homo sapiens genes: BCL2A1

Caption: Malonyl-CoA biosynthesis metabolic pathway and the engineered 3-hydroxypropionic acid synthesis pathway in S. cerevisiae.
Paper: Screening Phosphorylation Site Mutations in Yeast Acetyl-CoA Carboxylase Using Malonyl-CoA Sensor to Improve Malonyl-CoA-Derived Product. Xiaoxu Chen, et al. Front Microbiol. 2018;9:47. PMC5788913, F1
Pathway figure: Malonyl-CoA biosynthesis metabolic pathway and the engineered 3-hydroxypropionic acid synthesis pathway in S
